MNXR118871: reaction in the MetaNetX namespace

Reaction: hydrogen sulfide + CO2 + H(+) = carbonothioic O,O-acid
Mass and charge balanced.
Compounds:
- hydrogen sulfide (MNXM1366460; chebi:29919), HS, charge -1, SMILES [H][S-]
- CO2 (MNXM13; chebi:16526), CO2, charge 0, SMILES O=C=O
- H(+) (MNXM1; mnx:PROTON), H, charge 1, SMILES [H+]
- carbonothioic O,O-acid (MNXM736411; chebi:36958), CH2O2S, charge 0, SMILES [H]OC(=S)O[H]

The same reaction in each source database:
- MetaCyc RXN-14720: monothiocarbonate + H+ => CO2 + hydrogen sulfide
- ModelSEED rxn40877: monothiocarbonate = CO2 + H2S
